PTK2-THSD1-TLN1-VCL complex
Homo sapiens, CORUM

THSD1 forms a multimeric protein complex with FAK/talin/vinculin, wherein THSD1 promotes talin binding to FAK but not to vinculin, a key step in nascent adhesion assembly and promotes mature adhesion formation and cell attachment, while its rare variants identified in aneurysm patients show compromised ability (PMID: 29069646).

Synonyms: THSD1-FAK-talin-vinculin complex
Functions: vinculin binding; regulation of focal adhesion assembly; talin binding
Disease: The harmful variants in THSD1 (Thrombospondin type-1 domain-containing protein 1) likely cause intracranial aneurysm and subarachnoid hemorrhage in a subset of both familial and sporadic patients with supporting evidence from two vertebrate models (PMID:29069646).
Drugs: Lorlatinib, a tyrosine kinase inhibitor and ROS1 inhibitor, impacts focal adhesion signaling (PMID: 37848034).
Cell line: HEK293T cells
Purification: coimmunoprecipitation
Reference: PMID 29069646

Subunits (4):
- THSD1 (thrombospondin type 1 domain containing 1): Thrombospondin type-1 domain-containing protein 1
- VCL (vinculin): Vinculin
- PTK2 (protein tyrosine kinase 2): Focal adhesion kinase 1
- TLN1 (talin 1): Talin-1
